One lipid class (a kind of glycosyldiradylglycerols), from SwissLipids.
SMILES: *OCC(CO*)O*

This is Dihexosyldiglyceride.